Tnfrsf14: innate immunity interactions
Curated in InnateDB. Organism: Mus musculus.

Irf2 interacts with Tnfrsf14 (transcriptional regulation; Tnfrsf14 dna). electrophoretic mobility supershift assay, T cell, T-cell lymphoma cell, PMID 18155158; chromatin immunoprecipitation assays, T cell, T-cell lymphoma cell, PMID 18155158